recycling endosome membrane
Organism: Homo sapiens
Source: Ramilowski location, location

Members (24):
1. ATP11B, EHD1, EHD3, EHD4, PLEKHB2, RAB10, RAB11A, RAB11FIP2, RAB11FIP3, RAB11FIP4, RAB11FIP5, RAB12, RAB17, RAP2A, RAP2B, RAP2C, SCAMP1, SCAMP2, SCAMP5, SLC26A7, SLC39A4, SLC9A7, SYT5, ZFYVE27